Organism: Homo sapiens

Complexes listed under this subunit:
- [this subunit] x2 [PDB; PDB:2p8e]

Subunit: PPM1B